Possible Homo sapiens genes, matched automatically to the figure's text: SMAD2, SMAD3, BAD, BAX
Possible Mus musculus genes, matched automatically to the figure's text: Smad2, Smad3, Bad, Bax

Caption: Working hypothesis of an autocrine loop mediated by exosomes. Construction of an autocrine signaling pathway by exosomes associated TGF-â1, thus promoting the proliferation of leukemia cells. (Reproduced with permission from . Copyright 2015 Springer.).
Paper: Exosomes-mediated tumor treatment: One body plays multiple roles. Na Xu, et al. Asian J Pharm Sci. 2022 May;17(3):385-400. PMC9237599, F7
Pathway figure: Exosomes-mediated tumor treatment: One body plays multiple roles
